Regulon: GlnR regulon
Organism: Staphylococcus epidermidis ATCC 12228
Source: RegPrecise 3
Regulator type: Transcription factor
Regulation mode: repressor
Size: 3 genes in 2 operons
Method: comparative genomics reconstruction; positions are relative to the first gene's start codon
Biological process: Nitrogen assimilation
Effector: Feedback-inhibited GlnA, glutamine synthetase
Regulator family: MerR
Regulator locus tag: SE0986
Regulog: GlnR - Staphylococcaceae

Regulated operons:
- nrgA. Sites: ATGTAACTTAAAGTGACAT at -96 (score 5.3); GTGTAACATGACCTTACCT at -74 (score 4.5). Genes: nrgA (SE1644): ammonium transporter.
- glnR-glnA. Site: ATGTCAGAAAACCTTACAT at -88 (score 5.9). Genes: glnR (SE0986): HTH-type transcriptional regulator GlnR; glnA (SE0987): glutamine synthetase.
